RDH16 (Homo sapiens): relations recorded in HumanCyc
The pairs below are inferred automatically from reactions and complexes. Any citations are for those, not for the pair itself.

RDH16 catalyses a step that follows the step catalysed by CES1 [PMID 9490062, 9677409]; CES2 [PMID 9677409]; CES4A [PMID 9677409]; CES5A [PMID 9677409]; LIPC [PMID 9677409]; PNLIP [PMID 9677409, 10769148]; RBP4 [PMID 2444024, 9677409]; RETSAT [PMID 9677409]; SRD5A1 [PMID 2339109, 9677409]; SRD5A2 [PMID 9677409].
RDH16 controls consumption of 13-cis-retinol [PMID 9677409]; 17beta-hydroxy-5alpha-androstan-3-one [PMID 9677409]; all-trans-retinol [PMID 1889753, 2935875, 3013304, 9228021, 9677409, 10329026 and 2 more].
RDH16 controls production of 13-cis-retinal [PMID 9677409]; 5alpha-androstane-3alpha,17beta-diol [PMID 9677409]; all-trans-retinal [PMID 1889753, 2935875, 3013304, 9228021, 9677409, 10329026 and 2 more].